Receptor: CDH6
Organism: Homo sapiens
Protein name: Cadherin-6

Ligands in cell-cell communication lists:
MMP7 (Matrilysin): listed by LRdb, OmniPath ligrecextra, Ramilowski 2015, iTALK; putative
CDH6 (Cadherin-6): listed by CellPhoneDB v5, ConnectomeDB2025; Adhesion by Cadherin; adhesion-adhesion; inferred from the human pair; PMID 29742438
CDH10 (Cadherin-10): listed by ConnectomeDB2025; inferred from the human pair; PMID 29742438
CDH9 (Cadherin-9): listed by ConnectomeDB2025; inferred from the human pair; PMID 29742438